Relations of Homo sapiens SNX16 in Comparative Toxicogenomics Database, through Pathway Commons
Gene-to-gene relations here were derived automatically, often by joining two papers through a shared chemical. They need not mean that one gene acts on the other.

SNX16 has its expression controlled by NOG [PMID 27188386]; PIK3CA [PMID 20453058].
SNX16 is affected by 14-Deoxy-11,12-didehydroandrographolide [PMID 22101062]; 2,2',4,4',5,5'-hexachlorobiphenyl [PMID 23146750]; 2,3,7,8-tetrachlorodibenzodioxine [PMID 21570461, 22298810]; Copper [PMID 20971185]; FR900359 [PMID 37730182]; N(alpha)-methyl-L-tryptophan [PMID 31054353]; Silver [PMID 26014281]; acrylamide [PMID 32763439]; aflatoxin B1 [PMID 20106945]; aflatoxin M1 [PMID 30928695]; atrazine [PMID 22378314, 25929836]; benzo[a]pyrene [PMID 20064835, 27901495, 30157460]; bisphenol A [PMID 23146750]; copper(II) sulfate [PMID 19549813]; cyclosporin A [PMID 20106945, 25562108]; dorsomorphin [PMID 27188386]; ethyl methanesulfonate [PMID 23649840]; formaldehyde [PMID 23649840]; leflunomide [PMID 28988120]; methyl methanesulfonate [PMID 23649840]; naphthoquinone [PMID 23811387]; perfluorooctane-1-sulfonic acid [PMID 27153767]; phenobarbital [PMID 19159669, 23091169]; thalidomide [PMID 20525221]; trichostatin A [PMID 26272509, 27188386].
SNX16 is affected by urethane [PMID 28818685]; valproic acid [PMID 24935251, 29154799].